MNXR116427: reaction in the MetaNetX namespace

Reaction: plectaniaxanthin + Acceptor + H2O = a reduced two electron carrier + 1'-hydroxytorulene + O2
Not balanced or not checked.
Compounds:
- plectaniaxanthin (MNXM165076; metacycM:CPD-11448), C40H56O2, charge 0, SMILES CC1=C(/C=C/C(C)=C/C=C/C(C)=C/C=C/C=C(C)/C=C/C=C(C)/C=C/C=C(C)/C=C/C(O)C(C)(C)O)C(C)(C)CCC1
- Acceptor (MNXM8975; keggC:C00028)
- H2O (WATER; mnx:WATER), H2O, charge 0, SMILES [H]O[H]
- a reduced two electron carrier (MNXM36; metacycM:Donor-H2), H4*, charge 0, SMILES [H][*]([H])([H])[H]
- 1'-hydroxytorulene (MNXM5398; chebi:80134), C40H56O, charge 0, SMILES CC1=C(/C=C/C(C)=C/C=C/C(C)=C/C=C/C=C(C)/C=C/C=C(C)/C=C/C=C(C)/C=C/CC(C)(C)O)C(C)(C)CCC1
- O2 (MNXM735438; chebi:15379), O2, charge 0, SMILES O=O
EC numbers: 1.14.99

The same reaction in each source database:
- MetaCyc RXN-10645: myxocoxanthin + dioxygen + a reduced two electron carrier => plectaniaxanthin + an oxidized electron carrier + H2O
